# RHOT2
Organism: Homo sapiens
Identifier: Q8IXI1
Protein name: Mitochondrial Rho GTPase 2

Regulation collected from pathway and interaction resources:
1. PINK1 (Serine/threonine-protein kinase PINK1, mitochondrial) inhibits RHOT2 [SIGNOR; PMID 22078885]
2. PRKN (E3 ubiquitin-protein ligase parkin) inhibits RHOT2 [SIGNOR; PMID 22078885]
3. Binding partners, no direction known: TRAK1 [HINT, IntAct, SPIKE; PMID 16630562, 19152501, 24995978, 33961781]; ZFYVE9 [HPRD, SPIKE; PMID 15231748, 16189514]

Intercellular roles and location: intracellular, transmembrane, transmembrane predicted